Candidate Homo sapiens genes, from OCR of the figure and alias matching: PDK1, TBC1D1, BAD, EIF4E, TSC2, TSC1, GRB2

Caption: Classic insulin signaling pathway. Insulin regulates cellular functions and metabolic activity by binding to the insulin receptor. Core cellular processes downstream of the insulin signaling system include the PI3K/Akt and MAPK signaling pathways; details on these pathways are given in . IRS, insulin receptor substrate; IR, insulin receptor; PI3K, phosphoinositide3-kinase; MAPK, mitogen-activated protein kinase; PIP3, phosphatidylinositol 3,4,5-triphosphate; PDK1, 3-phosphoinositide dependent protein kinase-1; Grb2, growth factor receptor-bound protein 2; GSK, glycogen synthase kinase; GS, glycogen synthase; mTORC1, mammalian target of rapamycin complex 1; SREBP, sterol regulatory element-binding protein; glucose transporter 4, GLUT4; MEK, MAPK/Erk kinase; ERK, extracellular signal-regulated kinase.
Paper: Role of Insulin in Health and Disease: An Update. Md Saidur Rahman, et al. Int J Mol Sci. 2021 Jun;22(12):6403. PMC8232639, F1
Pathway figure: Insulin in Health and Disease: An Update
